MNXR169058: reaction in the MetaNetX namespace

Reaction: oxidized [electron-transfer flavoprotein] (MNXM1090203) + (7Z)-hexadecenoyl-CoA (MNXM1101255) = reduced [electron-transfer flavoprotein] (MNXM1090204) + (2E,7Z)-hexadecadienoyl-CoA (MNXM1101973)
Not balanced or not checked.
Compounds:
- oxidized [electron-transfer flavoprotein] (MNXM1090203; rheaG:10685)
- (7Z)-hexadecenoyl-CoA (MNXM1101255; chebi:87698), C37H60N7O17P3S, charge -4, SMILES CCCCCCCC/C=C\CCCCCC(=O)SCCNC(=O)CCNC(=O)[C@H](O)C(C)(C)COP(=O)([O-])OP(=O)([O-])OC[C@H]1O[C@@H](N2C=NC3=C2N=CN=C3N)[C@H](O)[C@@H]1OP(=O)([O-])[O-]
- reduced [electron-transfer flavoprotein] (MNXM1090204; rheaG:10686)
- (2E,7Z)-hexadecadienoyl-CoA (MNXM1101973; chebi:87717), C37H58N7O17P3S, charge -4, SMILES CCCCCCCC/C=C\CCC/C=C/C(=O)SCCNC(=O)CCNC(=O)[C@H](O)C(C)(C)COP(=O)([O-])OP(=O)([O-])OC[C@H]1O[C@@H](N2C=NC3=C2N=CN=C3N)[C@H](O)[C@@H]1OP(=O)([O-])[O-]

The same reaction in each source database:
- Rhea 47432: (7Z)-hexadecenoyl-CoA + oxidized [electron-transfer flavoprotein] + H(+) = (2E,7Z)-hexadecadienoyl-CoA + reduced [electron-transfer flavoprotein]
